# WapP WaaP; hypothetical protein (wapP, PA5008); also called waaX; waaP

Organism: Pseudomonas aeruginosa PAO1
Location: Cytoplasmic
General function: protein phosphorylation, lipopolysaccharide biosynthetic process, lipopolysaccharide core region biosynthetic process
Specific function: transferase activity, transferring phosphorus-containing groups, protein serine/threonine kinase activity, ATP binding, phosphotransferase activity, alcohol group as acceptor, kinase activity

## Gene Ontology
Component: membrane
Function: transferase activity, transferring phosphorus-containing groups; protein serine/threonine kinase activity; ATP binding; phosphotransferase activity, alcohol group as acceptor; kinase activity
Process: protein phosphorylation; lipopolysaccharide biosynthetic process; lipopolysaccharide core region biosynthetic process